MNXR177495: RXN-9550.c

Reaction: (9Z)-hexadecenoate (MNXM1107900) + ACP (MNXM740696) = O-(S-9Z-hexadecenoylpantetheine-4'-phosphoryl)-L-serine residue (MNXM5881) + H2O (WATER)
Not balanced or not checked.
Compounds:
- (9Z)-hexadecenoate (MNXM1107900; chebi:32372), C16H29O2, charge -1, SMILES CCCCCC/C=C\CCCCCCCC(=O)[O-]
- ACP (MNXM740696; seedM:cpd11493)
- O-(S-9Z-hexadecenoylpantetheine-4'-phosphoryl)-L-serine residue (MNXM5881; chebi:83989), C30H53N3O9PS*2, charge -1, SMILES [*]N[C@@H](COP(=O)([O-])OCC(C)(C)[C@@H](O)C(=O)NCCC(=O)NCCSC(=O)CCCCCCC/C=C\CCCCCC)C([*])=O
- H2O (WATER; mnx:WATER), H2O, charge 0, SMILES [H]O[H]
EC numbers: 3.1.2.14 (oleoyl-[acyl-carrier-protein] hydrolase)

The same reaction in each source database:
- ModelSEED rxn25653 (RXN-9550.c): H2O + Palmitoleoyl-ACPs = H+ + Palmitoleic acid + ACP
- ModelSEED rxn25654 (RXN-9550.d): H2O + Palmitoleoyl-ACPs = H+ + Palmitoleic acid + ACP
- ModelSEED rxn25655 (RXN-9550.p): H2O + Palmitoleoyl-ACPs = H+ + Palmitoleic acid + ACP
- ModelSEED rxn38494 (RXN-9550.n): H2O + Palmitoleoyl-ACPs = H+ + Palmitoleic acid + ACP
